Altered gene expression specific to CAR activation, Hepatocytes
Key event 1214, AOP-Wiki

Level of organisation: Cellular
Cell type: hepatocyte
Organ: liver
Component: process regulation of gene expression (GO:0010468), action abnormal
Upstream events: Activation, Constitutive androstane receptor
Downstream events: Increase, cell proliferation (hepatocytes)
Taxa (evidence): rat, mouse, Hamster, human, dog, Monkey
Life stages: All life stages
Sex: Unspecific (high)

Part of:
- Constitutive androstane receptor activation leading to hepatocellular adenomas and carcinomas in the mouse and the rat (AOP 107, as key event)

How it works:
This key event describes the gene expression changes specific to activation of the constitutive androstane receptor transcription factor (CAR; NR1I3) in the hepatocytes of mammalian species that have been have been exposed to xenobiotics or endogenous activators. Changes in mRNA concentrations, protein concentrations, or protein activity may be used to measure CAR-dependent gene regulation.
CAR is maintained in a multiprotein complex in the cytoplasm in its inactive state. CAR may be activated by direct binding of a ligand (e.g. TCPOBOP) or by indirect mechanisms that do not involve ligand-CAR interactions (e.g., activation by phenobarbital). Activated CAR is released from the protein complex in the cytoplasm and is translocated to the nucleus, where it binds as a dimer with the retinoid X receptor alpha (RXRα) to regulatory DNA elements of target genes. CAR-RXR binding to specific target genes is achieved via a highly conserved DNA-binding domain on the CAR molecule, and results in the stimulation or suppression of target gene transcription (Omiecinski et al., 2011b; Tolson and Wang, 2010).
CAR is primarily expressed in the liver and small intestine and is activated by a variety of xenobiotics and by endobiotics such as bilirubin. CAR-dependent expression profiles identified in the livers of all mammalian species include genes involved in phase I and phase II xenobiotic metabolism and transport, glucose metabolism, and lipid metabolism (Omiecinski et al., 2011a; Tolson and Wang, 2010). In rats and mice, but not other mammalian species, additional CAR-responsive genes that regulate cell proliferation and apoptosis have been identified (Peffer et al., 2018b). Some xenobiotics will induce several transcription factors simultaneously, and these transcription factors may regulate the expression of some of the same genes. For instance, there is some overlap between the gene expression profiles of CAR-responsive genes and pregnane X receptor (PXR)-responsive genes. Both PXR and CAR can dimerize with RXRα and have been shown to influence the expression of common genes involved in functions such as xenobiotic metabolism, apoptosis, and cell signaling, although each transcription factor also independently controls the expression of genes specific to that nuclear receptor as well (Cui and Klaassen, 2016; Tojima et al., 2012; Tolson and Wang, 2010).
Hepatic CAR-dependent genes have been identified by comparing the transcriptional profiles of wild-type mice to those of CAR-null mice after xenobiotic stimulation. These include genes involved in functions such as apoptosis, lipid metabolism, xenobiotic metabolism and transport, cholesterol biosynthesis, and cell cycle regulation (Aleksunes and Klaassen, 2012; Tojima et al., 2012).
The induced expression of several genes have been used as indicators of hepatic CAR activation in mice and rats, but not all of these genes are specific to CAR activation. In particular, CAR activation leads to the induction of xenobiotic-metabolizing enzymes belonging to the cytochrome P450 CYP2B and CYP3A subfamilies, namely the increased expression of Cyp2b10 and Cyp3a11 in mice, Cyp2b1/2 and Cyp3a1 in rats, and CYP2B6 and CYP3A4 in humans (Cui and Klaassen, 2016; Deguchi et al., 2009; Geter et al., 2014; Oshida et al., 2015a; Peffer et al., 2018b). Cross-talk can occur between xenobiotics, and PXR activation can also induce CYP2B and CYP3A isoforms; however, unlike prototypical CAR activators, PXR activators will generally induce expression of CYP3A isoforms to a greater extent than CYP2B isoforms. Other metabolizing and transporter genes that are upregulated by CAR activation include UGT1A1, MRP2, SLC1A6, GSTA1 and GSTA2, and sulfotransferase enzymes have been found to be activated or suppressed by CAR activation with extensive variations based upon the species and sex of the animals (Tolson and Wang, 2010). This induction may be assayed at the mRNA level or the enzyme activity level (Elcombe et al., 2014; Felter et al., 2018; Peffer et al., 2018b). The induction of Ki67 and Gadd45b, genes that are implicated in cell proliferation, have also been used as indicators of CAR activation in mice and rats, although the expression of these genes is not strictly CAR-dependent (Columbano et al., 2005; Peffer et al., 2018a; Peffer et al., 2018b). Gadd45b can play an anti-apoptotic role, and its induction coincides with entry into an active cell cycle. It has been classified as a marker of immediate early phase of hepatocyte cell proliferation (Columbano et al., 2005). Ki67 is one of several cell cycle control genes that are transcriptionally altered in response to CAR activation to ultimately result in a pro-proliferative, anti-apoptotic environment (Peffer et al., 2018b).
A gene expression biomarker signature of CAR activation has been developed based on the genomic responses of livers of wild-type and CAR-null mice after exposure to three structurally-diverse CAR activators, namely phenobarbital, TCPOBOP, or CITCO, for three days. This resulted in a gene expression signature containing 83 genes (76 upregulated, 7 downregulated) that can be used to reliably predict CAR activation in the mouse liver using a Running Fisher’s algorithm (Oshida et al., 2015a). This signature was shown to exhibit a prediction accuracy of 97% when tested against chemicals that are known to be positive and negative for CAR activation in the mouse.

How it is measured or detected:
Changes in CAR-dependent gene expression is most directly determined by quantitating mRNA levels of the genes of interest isolated from chemical-exposed cultured hepatocytes or the livers of chemically-treated animals. Changes in mRNA levels are then statistically compared to levels detected in the appropriate controls, such as the livers of vehicle-treated animals, chemical-treated CAR-null animals, or vehicle-treated hepatocytes, to determine if there is a statistically significant change in CAR-dependent gene expression.
Recognizing that not all mRNAs are translated into protein, CAR-dependent gene expression changes may also be determined at the protein level or by quantitating changes in protein (e.g., enzyme) activity. The appropriateness of the method used to query for CAR-dependent gene expression is dependent on the design and goals of a particular experiment. For instance, high-throughput chemical screening for CAR activation may be best accomplished by evaluating the transcriptional response of query chemicals against a CAR mRNA expression signature (Oshida et al., 2015a), whereas protein level/activity determinations may be more appropriate in experiments in which a small number of proteins are of particular interest, such as experiments where the mode of action for a specific adverse effect in the liver are being investigated.
The measurement of mRNA levels of genes of interest can be accomplished using one of several well-established methods that are widely accepted by the scientific community. Methods such as quantitative real-time reverse transcription polymerase chain reaction (qRT-PCR), microarray expression profiling, and next generation sequencing methods (whole transcriptome RNA sequencing, e.g., RNA-seq) are highly specific, sensitive, and generate reproducible results. Microarrays and RNA-seq technologies in particular allow for the rapid and simultaneous quantitation of many transcripts. Advances in several of these techniques have enabled the reliable analysis of differential gene expression in a variety of sample types including cell lysates, frozen tissues, and formalin-fixed, paraffin-embedded (FFPE) tissues.
The quantitation of proteins of interest from cell lysates can be performed using immunostaining techniques such as enzyme-linked immunosorbent assays (ELISAs) or denaturing gel electrophoresis followed by Western blot analysis. These techniques are well-established and well-accepted in the scientific community. Changes in specific protein activity may also be conducted if suitable assays are available. For instance, changes in activity level of enzymes can be determined using biochemical fluorometric assays. For CYP2B isoforms, the formation of resorufin from pentoxyresorufin (pentoxyresorufin-O-depentylation; PROD) or from benzyloxyresorufin (benzyloxyresorufin-O-debenzylation; BROD) can be assayed, although there is some contribution from other Cyps, including those in the CYP3A family (Burke et al., 1985; Burke et al., 1994; Gervot et al., 1999; Lake, 2009; reviewed by Peffer et al., 2018b; Sun et al., 2006). Benzyloxyquinolone metabolism (BQ = benzyloxyquinoline-O-debenzylation) and testosterone 6-β-hydroxylase activity can also be used to measure CYP3A activity (Chovan et al., 2007; Renwick et al., 2001; Stresser et al., 2002).

Taxonomic applicability:
Gene expression can be modulated by nuclear receptor activation in all living systems, but the CAR nuclear receptor is only found in mammalian cells (Moore et al., 2006; Omiecinski et al., 2011b), so therefore, the altered expression of CAR-responsive genes is specific to mammals. Evidence of CAR activation and altered gene expression has been studies in humans, as well as in rats, mice, hamsters, dogs and monkeys (Diwan et al., 1986; Hasmall and Roberts, 1999; Lake, 2018; Lake, 2009; Omiecinski et al., 2011b; Peffer et al., 2018b; Reschly and Krasowski, 2006). As discussed in prior sections, the specific genes and the processes controlled by them are somewhat common following CAR activation across the mammalian species, but individual species differences are clearly observed. For example, cell proliferation and apoptosis control genes have been shown to be altered by CAR activation in mice and rats, but not in humans or hamsters (Peffer et al., 2018b).

References:
Aleksunes, L. M. and Klaassen, C. D. (2012), Coordinated regulation of hepatic phase I and II drug-metabolizing genes and transporters using AhR-, CAR-, PXR-, PPARalpha-, and Nrf2-null mice. Drug Metab Dispos 40, 1366-79, 10.1124/dmd.112.045112.
Burke, M. D., Thompson, S., Elcombe, C. R., Halpert, J., Haaparanta, T. and Mayer, R. T. (1985), Ethoxy-, pentoxy- and benzyloxyphenoxazones and homologues: a series of substrates to distinguish between different induced cytochromes P-450. Biochem Pharmacol 34, 3337-45.
Burke, M. D., Thompson, S., Weaver, R. J., Wolf, C. R. and Mayer, R. T. (1994), Cytochrome P450 specificities of alkoxyresorufin O-dealkylation in human and rat liver. Biochem Pharmacol 48, 923-36.
Chovan, J. P., Ring, S. C., Yu, E. and Baldino, J. P. (2007), Cytochrome P450 probe substrate metabolism kinetics in Sprague Dawley rats. Xenobiotica 37, 459-73, 10.1080/00498250701245250.
Chua, S. and Moore, D. (2012), Analysis of constitutive androstane receptor (CAR/Nr1i3) ligand-dependent transcriptomes in wild type, CAR/Nr1i3 null mutant and human CAR/NR1I3 knockin mouse liver., v1.0, NURSA Datasets. dx.doi.org/10.1621/datasets.01003.
Columbano, A., Ledda-Columbano, G. M., Pibiri, M., Cossu, C., Menegazzi, M., Moore, D. D., Huang, W., Tian, J. and Locker, J. (2005), Gadd45beta is induced through a CAR-dependent, TNF-independent pathway in murine liver hyperplasia. Hepatology 42, 1118-26, 10.1002/hep.20883.
Cui, J. Y. and Klaassen, C. D. (2016), RNA-Seq reveals common and unique PXR- and CAR-target gene signatures in the mouse liver transcriptome. Biochim Biophys Acta 1859, 1198-1217, 10.1016/j.bbagrm.2016.04.010.
Deguchi, Y., Yamada, T., Hirose, Y., Nagahori, H., Kushida, M., Sumida, K., Sukata, T., Tomigahara, Y., Nishioka, K., Uwagawa, S., Kawamura, S. and Okuno, Y. (2009), Mode of action analysis for the synthetic pyrethroid metofluthrin-induced rat liver tumors: evidence for hepatic CYP2B induction and hepatocyte proliferation. Toxicol Sci 108, 69-80, 10.1093/toxsci/kfp006.
Diwan, B. A., Ward, J. M., Anderson, L. M., Hagiwara, A. and Rice, J. M. (1986), Lack of effect of phenobarbital on hepatocellular carcinogenesis initiated by N-nitrosodiethylamine or methylazoxymethanol acetate in male Syrian golden hamsters. Toxicol Appl Pharmacol 86, 298-307.
Elcombe, C. R., Peffer, R. C., Wolf, D. C., Bailey, J., Bars, R., Bell, D., Cattley, R. C., Ferguson, S. S., Geter, D., Goetz, A., Goodman, J. I., Hester, S., Jacobs, A., Omiecinski, C. J., Schoeny, R., Xie, W. and Lake, B. G. (2014), Mode of action and human relevance analysis for nuclear receptor-mediated liver toxicity: A case study with phenobarbital as a model constitutive androstane receptor (CAR) activator. Crit Rev Toxicol 44, 64-82, 10.3109/10408444.2013.835786.
Felter, S. P., Foreman, J. E., Boobis, A., Corton, J. C., Doi, A. M., Flowers, L., Goodman, J., Haber, L. T., Jacobs, A., Klaunig, J. E., Lynch, A. M., Moggs, J. and Pandiri, A. (2018), Human relevance of rodent liver tumors: Key insights from a Toxicology Forum workshop on nongenotoxic modes of action. Regul Toxicol Pharmacol 92, 1-7, 10.1016/j.yrtph.2017.11.003.
Forbes, K. P., Kouranova, E., Tinker, D., Janowski, K., Cortner, D., McCoy, A. and Cui, X. (2017), Creation and Preliminary Characterization of Pregnane X Receptor and Constitutive Androstane Receptor Knockout Rats. Drug Metab Dispos 45, 1068-1076, 10.1124/dmd.117.075788.
Gervot, L., Rochat, B., Gautier, J. C., Bohnenstengel, F., Kroemer, H., de Berardinis, V., Martin, H., Beaune, P. and de Waziers, I. (1999), Human CYP2B6: expression, inducibility and catalytic activities. Pharmacogenetics 9, 295-306.
Geter, D. R., Bhat, V. S., Gollapudi, B. B., Sura, R. and Hester, S. D. (2014), Dose-response modeling of early molecular and cellular key events in the CAR-mediated hepatocarcinogenesis pathway. Toxicol Sci 138, 425-45, 10.1093/toxsci/kfu014.
Hasmall, S. C. and Roberts, R. A. (1999), The perturbation of apoptosis and mitosis by drugs and xenobiotics. Pharmacol Ther 82, 63-70.
Kandel, B. A., Thomas, M., Winter, S., Damm, G., Seehofer, D., Burk, O., Schwab, M. and Zanger, U. M. (2016), Genomewide comparison of the inducible transcriptomes of nuclear receptors CAR, PXR and PPARalpha in primary human hepatocytes. Biochim Biophys Acta 1859, 1218-1227, 10.1016/j.bbagrm.2016.03.007.
Lake, B. G. (2009), Species differences in the hepatic effects of inducers of CYP2B and CYP4A subfamily forms: relationship to rodent liver tumour formation. Xenobiotica 39, 582-96, 10.1080/00498250903098184.
Lake, B. G. (2018), Human relevance of rodent liver tumour formation by constitutive androstane receptor (CAR) activators. Toxicol Res (Camb) 7, 697-717, 10.1039/c8tx00008e.
Li, D., Mackowiak, B., Brayman, T. G., Mitchell, M., Zhang, L., Huang, S. M. and Wang, H. (2015), Genome-wide analysis of human constitutive androstane receptor (CAR) transcriptome in wild-type and CAR-knockout HepaRG cells. Biochem Pharmacol 98, 190-202, 10.1016/j.bcp.2015.08.087.
Maglich, J. M., Parks, D. J., Moore, L. B., Collins, J. L., Goodwin, B., Billin, A. N., Stoltz, C. A., Kliewer, S. A., Lambert, M. H., Willson, T. M. and Moore, J. T. (2003), Identification of a novel human constitutive androstane receptor (CAR) agonist and its use in the identification of CAR target genes. J Biol Chem 278, 17277-83, 10.1074/jbc.M300138200.
Marmugi, A., Lukowicz, C., Lasserre, F., Montagner, A., Polizzi, A., Ducheix, S., Goron, A., Gamet-Payrastre, L., Gerbal-Chaloin, S., Pascussi, J. M., Moldes, M., Pineau, T., Guillou, H. and Mselli-Lakhal, L. (2016), Activation of the Constitutive Androstane Receptor induces hepatic lipogenesis and regulates Pnpla3 gene expression in a LXR-independent way. Toxicol Appl Pharmacol 303, 90-100, 10.1016/j.taap.2016.05.006.
Moore, D. D., Kato, S., Xie, W., Mangelsdorf, D. J., Schmidt, D. R., Xiao, R. and Kliewer, S. A. (2006), International Union of Pharmacology. LXII. The NR1H and NR1I receptors: constitutive androstane receptor, pregnene X receptor, farnesoid X receptor alpha, farnesoid X receptor beta, liver X receptor alpha, liver X receptor beta, and vitamin D receptor. Pharmacol Rev 58, 742-59, 10.1124/pr.58.4.6.
Omiecinski, C. J., Coslo, D. M., Chen, T., Laurenzana, E. M. and Peffer, R. C. (2011b), Multi-species analyses of direct activators of the constitutive androstane receptor. Toxicol Sci 123, 550-62, 10.1093/toxsci/kfr191.
Omiecinski, C. J., Vanden Heuvel, J. P., Perdew, G. H. and Peters, J. M. (2011a), Xenobiotic metabolism, disposition, and regulation by receptors: from biochemical phenomenon to predictors of major toxicities. Toxicol Sci 120 Suppl 1, S49-75, 10.1093/toxsci/kfq338.
Oshida, K., Vasani, N., Jones, C., Moore, T., Hester, S., Nesnow, S., Auerbach, S., Geter, D. R., Aleksunes, L. M., Thomas, R. S., Applegate, D., Klaassen, C. D. and Corton, J. C. (2015a), Identification of chemical modulators of the constitutive activated receptor (CAR) in a gene expression compendium. Nucl Recept Signal 13, e002, 10.1621/nrs.13002.
Peffer, R. C., Cowie, D. E., Currie, R. A. and Minnema, D. J. (2018a), Sedaxane-Use of Nuclear Receptor Transactivation Assays, Toxicogenomics, and Toxicokinetics as Part of a Mode of Action Framework for Rodent Liver Tumors. Toxicol Sci 162, 582-598, 10.1093/toxsci/kfx281.
Peffer, R. C., LeBaron, M. J., Battalora, M., Bomann, W. H., Werner, C., Aggarwal, M., Rowe, R. R. and Tinwell, H. (2018b), Minimum datasets to establish a CAR-mediated mode of action for rodent liver tumors. Regul Toxicol Pharmacol 96, 106-120, 10.1016/j.yrtph.2018.04.001.
Renwick, A. B., Lavignette, G., Worboy, P. D., Williams, B., Surry, D., Lewis, D. F., Price, R. J., Lake, B. G. and Evans, D. C. (2001), Evaluation of 7-benzyloxy-4-trifluoromethylcoumarin, some other 7-hydroxy-4-trifluoromethylcoumarin derivatives and 7-benzyloxyquinoline as fluorescent substrates for rat hepatic cytochrome P450 enzymes. Xenobiotica 31, 861-78, 10.1080/00498250110074063.
Reschly, E. J. and Krasowski, M. D. (2006), Evolution and function of the NR1I nuclear hormone receptor subfamily (VDR, PXR, and CAR) with respect to metabolism of xenobiotics and endogenous compounds. Curr Drug Metab 7, 349-65.
Stresser, D. M., Turner, S. D., Blanchard, A. P., Miller, V. P. and Crespi, C. L. (2002), Cytochrome P450 fluorometric substrates: identification of isoform-selective probes for rat CYP2D2 and human CYP3A4. Drug Metab Dispos 30, 845-52.
Sun, G., Thai, S. F., Lambert, G. R., Wolf, D. C., Tully, D. B., Goetz, A. K., George, M. H., Grindstaff, R. D., Dix, D. J. and Nesnow, S. (2006), Fluconazole-induced hepatic cytochrome P450 gene expression and enzymatic activities in rats and mice. Toxicol Lett 164, 44-53, 10.1016/j.toxlet.2005.11.015.
Tojima, H., Kakizaki, S., Yamazaki, Y., Takizawa, D., Horiguchi, N., Sato, K. and Mori, M. (2012), Ligand dependent hepatic gene expression profiles of nuclear receptors CAR and PXR. Toxicol Lett 212, 288-97, 10.1016/j.toxlet.2012.06.001.
Tolson, A. H. and Wang, H. (2010), Regulation of drug-metabolizing enzymes by xenobiotic receptors: PXR and CAR. Adv Drug Deliv Rev 62, 1238-49, 10.1016/j.addr.2010.08.006.
Ueda, A., Hamadeh, H. K., Webb, H. K., Yamamoto, Y., Sueyoshi, T., Afshari, C. A., Lehmann, J. M. and Negishi, M. (2002), Diverse roles of the nuclear orphan receptor CAR in regulating hepatic genes in response to phenobarbital. Mol Pharmacol 61, 1-6.
Whysner, J., Ross, P. M. and Williams, G. M. (1996), Phenobarbital mechanistic data and risk assessment: enzyme induction, enhanced cell proliferation, and tumor promotion. Pharmacol Ther 71, 153-91.
Yamada, T., Okuda, Y., Kushida, M., Sumida, K., Takeuchi, H., Nagahori, H., Fukuda, T., Lake, B. G., Cohen, S. M. and Kawamura, S. (2014), Human hepatocytes support the hypertrophic but not the hyperplastic response to the murine nongenotoxic hepatocarcinogen sodium phenobarbital in an in vivo study using a chimeric mouse with humanized liver. Toxicol Sci 142, 137-57, 10.1093/toxsci/kfu173.
Yamada, T., Uwagawa, S., Okuno, Y., Cohen, S. M. and Kaneko, H. (2009), Case study: an evaluation of the human relevance of the synthetic pyrethroid metofluthrin-induced liver tumors in rats based on mode of action. Toxicol Sci 108, 59-68, 10.1093/toxsci/kfp007.